MNXR180973: D-arabinose 1-dehydrogenase [NAD(P)]

Reaction: H(+) + NADPH + D-arabinono-1,4-lactone = alpha-D-arabinofuranose + NADP(+)
Mass and charge balanced.
Compounds:
- H(+) (MNXM1; mnx:PROTON), H, charge 1, SMILES [H+]
- NADPH (MNXM738702; chebi:57783), C21H26N7O17P3, charge -4, SMILES NC(=O)C1=CN([C@@H]2O[C@H](COP(=O)([O-])OP(=O)([O-])OC[C@H]3O[C@@H](N4C=NC5=C4N=CN=C5N)[C@H](OP(=O)([O-])[O-])[C@@H]3O)[C@@H](O)[C@H]2O)C=CC1
- D-arabinono-1,4-lactone (MNXM778; chebi:16292), C5H8O5, charge 0, SMILES O=C1O[C@H](CO)[C@@H](O)[C@@H]1O
- alpha-D-arabinofuranose (MNXM491239; chebi:145590), C5H10O5, charge 0, SMILES OC[C@H]1O[C@H](O)[C@@H](O)[C@@H]1O
- NADP(+) (MNXM5; chebi:58349), C21H25N7O17P3, charge -3, SMILES NC(=O)C1=CC=C[N+]([C@@H]2O[C@H](COP(=O)([O-])OP(=O)([O-])OC[C@H]3O[C@@H](N4C=NC5=C4N=CN=C5N)[C@H](OP(=O)([O-])[O-])[C@@H]3O)[C@@H](O)[C@H]2O)=C1
EC numbers: 1.1.1.117 (D-arabinose 1-dehydrogenase [NAD(P)(+)])

The same reaction in each source database:
- ModelSEED rxn35585 (D-arabinose 1-dehydrogenase [NAD(P)]; 1.1.1.117-RXN.c.metaexp.CPD-12044_NADP_NADPH; D-arabinose 1-dehydrogenase [NAD(P)+]; D-arabinose:NAD(P)+ 1-oxidoreductase): NADP + alpha-D-arabinofuranose = NADPH + H+ + D-Arabinono-1,4-lactone
